BMP2: innate immunity interactions
Curated in InnateDB. Organism: Homo sapiens.

- ACVR2B interacts with BMP2 (physical association). surface plasmon resonance, PMID 17295905
- BMP2 interacts with ACVR2A (physical association). surface plasmon resonance, PMID 17483092; surface plasmon resonance, PMID 17295905
- BMP2 interacts with Acvr2a (physical association). surface plasmon resonance, PMID 16672363
- BMP2 interacts with BMPR2 (physical association). surface plasmon resonance, PMID 18342887; surface plasmon resonance, PMID 17295905; affinity chromatography technology, PMID 7791754
- BMPR1A interacts with BMP2 (physical association). surface plasmon resonance, PMID 17483092; nuclear magnetic resonance, PMID 18937504; isothermal titration calorimetry, PMID 18937504; surface plasmon resonance, PMID 20860622; cross-linking study, PMID 19804412; anti bait coimmunoprecipitation, PMID 19804412
- Complex of 4 interactors (physical association). x-ray crystallography, PMID 16672363
- Complex of 4 interactors (physical association). x-ray crystallography, PMID 17295905
- E2F1 interacts with BMP2 (physical association; BMP2 dna). chromatin immunoprecipitation assay, epithelial cell, cervical cancer cell line, PMID 24912499